A KEGG ortholog group

Reactions catalysed
- Meromycoloyl-[acp] + Very-long-chain alpha-carboxyacyl-CoA + alpha,alpha-Trehalose <=> Trehalose mycolic-beta-ketoester + CoA + CO2 + Acyl-carrier protein (R13275)

Pathways
- Mycolic acid biosynthesis (map00074)
- Metabolic pathways (map01100)
- Biosynthesis of secondary metabolites (map01110)

Modules
- Mycolic acid biosynthesis, meromycolic acid + alpha-carboxyacyl-CoA + trehalose => TMM => TDM/mAGP/GMM (M00887)

Functional classification
- KEGG Orthology (KO) > Brite Hierarchies > Protein families: metabolism > Lipid biosynthesis proteins
- Lipid biosynthesis proteins > Polyketide synthase > Modular PKS

Name of this ortholog: polyketide synthase 13
KEGG ortholog K12437
Symbol: pks13

Genes in model organisms
- Mycobacterium tuberculosis H37Rv: pks13

Cross-references
- COG: COG3321

References
- Gavalda S et al. The Pks13/FadD32 crosstalk for the biosynthesis of mycolic acids in Mycobacterium tuberculosis. J Biol Chem 284:19255-64 (2009) PMID:19436070
